Digestive tract development enabled by aqp8a.2 Drer
Organism: Danio rerio
Type: Gene Ontology causal activity model

Activities:
1. activity of aqp8a.2 [mutant phenotype: PMID 35880566]
   is causally upstream of or within digestive tract development [mutant phenotype: PMID 35880566]
Other statements:
- aqp8a.2
- digestive tract development
- molecular_function

Gene products: aqp8a.2